Protein: Slc17a7 (solute carrier family 17 member 7)
Species: Rattus norvegicus
Database: PhosphoSitePlus regulatory sites
Protein type: Membrane protein, integral; Membrane protein, multi-pass; Transporter; Transporter, SLC family; Vesicle
UniProt: Q62634

Modified sites with a known effect (2):
- S519 phosphorylation: GHDQLAGsDESEMED | function: molecular association, regulation | protein binding: AP2A2 (induced) | PMID 25334008
- S522 phosphorylation: QLAGSDEsEMEDEVE | function: molecular association, regulation | protein binding: AP2A2 (induced) | PMID 25334008
